3-iodo-2-propynylbutylcarbamate
Gallus gallus, Comparative Toxicogenomics Database, MeSH C106572

Interactions in context:
- 3-iodo-2-propynylbutylcarbamate inhibits the reaction [[6-fluorotestosterone co-treated with Norgestrel] binds to and results in increased activity of AR protein] (PMID 33049310)
- 3-iodo-2-propynylbutylcarbamate binds to and results in decreased activity of ESR1 protein (PMID 33049310)
